Organism: Aspergillus nidulans FGSC A4
Core enzymes: TC (PbcA), PPPS

Genes, in cluster order
- ANIA_01592 (XP_659196.1; 397 aa, +): geranylgeranyl pyrophosphate synthase ANIA_01592
- ANIA_01593 (XP_659197.2; 705 aa, +): HMG-CoA reductase ANIA_01593
- pbcA (ANIA_01594; XP_659198.1; 979 aa, -): terpene synthase PbcA
- ANIA_01595 (XP_659199.1; 251 aa, +): glutathione S-transferase ANIA_01595
- ANIA_01596 (XP_659200.1; 333 aa, -): short-chain dehydrogenase/reductase ANIA_01596
- ANIA_01597 (XP_659201.1; 295 aa, +): 2OG-Fe(II)-dependent dioxygenase ANIA_01597
- ANIA_01598 (XP_659202.2; 534 aa, +): cytochrome P450 monooxygenase ANIA_01598
- pbcR (ANIA_01599; XP_659203.1; 746 aa, +): transcription factor PbcR

References: PMID 22506079, doi:10.1371/journal.pone.0035450

The cluster makes ent-pimara-8(14),15-diene (FunBGCs FBGC00430).